MNXR168213: 16S rRNA (guanine(1207)-N(2))-methyltransferase

Reaction: guanosine(1207) in 16S rRNA (MNXM1089974) + S-adenosyl-L-methionine (MNXM1363767) = N(2)-methylguanosine(1207) in 16S rRNA (MNXM1089975) + S-adenosyl-L-homocysteine (MNXM1102167)
Not balanced or not checked.
EC numbers: 2.1.1.172 (16S rRNA (guanine(1207)-N(2))-methyltransferase)

The same reaction in each source database:
- Rhea 42736: guanosine(1207) in 16S rRNA + S-adenosyl-L-methionine = N(2)-methylguanosine(1207) in 16S rRNA + S-adenosyl-L-homocysteine + H(+)
